GIT2: pathway-derived functional interactions
Reactome functional interaction network. Organism: Homo sapiens.

- GIT2 acts on and is acted on by [activation] RAC1.
- GIT2 is acted on by [activation, same complex, shared input] FYN, PTK2, SRC, YES1.
- GIT2 is functionally linked, without direction, to [same complex, shared input] ARHGEF7, ILK, PXN.
- GIT2 is functionally linked, without direction, to [same complex] NCK1, NCK2, PAK1.